# tRNA(Gly)
Type: small molecule
Organism: Homo sapiens
Identifier: CHEBI:29176

Targets:
1. tRNA(Gly) (small molecule) up-regulates the quantity of Gly-tRNA(Gly) (small molecule) as its precursor. PMID 24898252